EC 1.11.1.7: peroxidase (BRENDA) (part 3 of 10)
Reaction: 2 phenolic donor +

Protein in Bos taurus: non-heme lactoperoxidase [Dumentet 1983]; studied in [Paul 1963, Jantschko 2005, Uguz 2005, Lovstad 2006, Mecitoglu 2007, Tanaka 2008, Bhuyan 2008, Haberska 2008, Nasralla 2009, Nandini 2010, Sisecioglu 2009, Atasever 2013, Sharma 2013]; LPO (P80025) [Fielding 2008, Singh 2009a, Singh 2009b]
Natural substrates and products in Bos taurus: electron donor + H2O2 <=> oxidized electron donor + H2O [Jantschko 2005]
Substrates and products in Bos taurus: I- + H2O2 -> ? [Dumentet 1983, Sharma 2013]; methyl and ethyl hydrogen peroxide can also act as substrates [Paul 1963]; electron donor + H2O2 <=> oxidized electron donor + H2O (LPO also has pseudo-catalase activity) [Jantschko 2005]; 2,2-azino-bis(3-ethylbenzothiazoline-6-sulfonic acid)diammonium salt + H2O2 -> ? [Uguz 2005]; the enzyme shows high antibacterial activity in 100 mM thiocyanate 100 mM H2O2 medium for some pathogenic bacteria, such as Aeromonas hydrophila ATCC 79666, Micrococcus luteus LA 2971, Mycobacterium smegmatis RUT, Bacillus subtilis IMG22, Pseudomonas pyocyanea, Bacillus subtilis var. niger ATCC 10, Pseudomonas aeruginosa ATCC 27853, Enterococcus faecalis ATCC 15753, Bacillus brevis FMC3, Klebsiella pneumoniae FMC5, Corynebacterium xerosis UC9165, Bacillus cereus EÜ, Bacillus megaterium NRS, Yersinia enterocolitica, Listeria monocytogenes scoot A, Bacillus megaterium EÜ, Bacillus megaterium DSM32, Klebsiella oxytoca, Staphylococcus aerogenes, Streptococcus faecalis, Mycobacterium smegmatis CCM 2067 [Uguz 2005]; estradiol + H2O2 -> ? [Lovstad 2006]; estriol + H2O -> ? [Lovstad 2006]; estrone + H2O2 -> ? [Lovstad 2006]; ethynylestradiol + H2O2 -> ? [Lovstad 2006]; no activity with pregnenolone and mestranol [Lovstad 2006]; 2,2-azino-bis-(3-ethylbenz-thiazoline-6-sulfonic acid) + H2O2 -> ? + H2O [Mecitoglu 2007]; benzohydroxamic acid + H2O2 -> ? (the estimated rate constant is approximately one-tenth of that of o-dianisidine) [Fielding 2008]; mitoxanthrone + H2O2 -> ? [Fielding 2008]; o-anisidine + H2O2 -> ? (the peroxidase specific activities determined under comparable conditions (pH 8 and 5°C) reveal that of o-anisidine to be one-tenth of that of o-dianisidine) [Fielding 2008]; o-dianisidine + H2O2 -> ? (best electron donor) [Fielding 2008]; reduced 2,2'-azino-bis-(3-ethylbenzthiazole-6-sulfonic acid) + H2O2 -> oxidized 2,2'-azino-bis-(3-ethylbenzthiazole-6-sulfonic acid) + H2O [Fielding 2008, Singh 2009a, Singh 2009b, Haberska 2008, Atasever 2013]; thiocyanate + H2O2 -> hypothiocyanate + H2O [Singh 2009a]; lactoperoxidase can effectively and selectively iodinate the tyrosyl residues in angiotensin peptides [Bhuyan 2008]; catechol + H2O2 -> ? [Haberska 2008]; acrylonitrile + H2O2 -> cyanide + H2O [Nasralla 2009]; guaiacol + H2O2 -> tetraguaiacol + H2O [Nandini 2010]; 2,2'-azino-bis(3-ethylbenzthiazoline)-sulfonic acid + H2O2 -> ? [Sisecioglu 2009]; Br- + H2O2 -> ? [Sharma 2013]; Cl- + H2O2 -> HClO + H2O [Sharma 2013]
Substrates and products in Bos taurus: SCN- + H2O2 -> OSCN- + H2O (preferred substrate) [Sharma 2013]
Cofactors in Bos taurus: heme [Lovstad 2006, Fielding 2008, Singh 2009a, Tanaka 2008, Singh 2009b, Nandini 2010, Sisecioglu 2009, Atasever 2013, Sharma 2013]
Metals and ions in Bos taurus: Ca2+ (enzyme contains Ca2+) [Jantschko 2005]
Activators (+) in Bos taurus: D-penicillamine (D-penicillamine achieves 128.3% of the rate of cyanide production of the control in the LPO/H2O2/acetonitrile system) [Nasralla 2009]; glutathione (glutathione achieves 138.8% of the rate of cyanide production of the control in the LPO/H2O2/acetonitrile system) [Nasralla 2009]; L-cysteine (L-cysteine is associated with the highest boost in the rate of cyanide formation in the LPO/H2O2/acetonitrile system, achieving 156.7% of the rate of cyanide production of the control) [Nasralla 2009]; N-acetylcysteine (N-acetylcysteine achieves 123.4% of the rate of cyanide production of the control in the LPO/H2O2/acetonitrile system) [Nasralla 2009]
Inhibitors (-) in Bos taurus: hypothiocyanate [Singh 2009a]; 5-methyl-2-thiouracil [Bhuyan 2008]; 5-n-propyl-2-thiouracil [Bhuyan 2008]; captopril [Bhuyan 2008]; I3- [Bhuyan 2008]; Methimazole [Bhuyan 2008]; indomethacin (the presence of indomethacin in the LPO/H2O2/acetonitrile system leads to a modest, yet significant decline in the rate of cyanide formation of only 84.1% of the control) [Nasralla 2009]; quercetin (incubation of the LPO/H2O2/acetonitrile system with 0.1 mM quercetin is associated with the highest rate of inhibition amounting to 40.2% of the control) [Nasralla 2009]; resorcinol (incubation of the LPO/H2O2/acetonitrile system with resorcinol is associated with amoderate decline in the rate of cyanide production which is 64.8% of the control) [Nasralla 2009]; Sodium azide (incubation of the LPO/H2O2/acetonitrile system with sodium azide is associated with amoderate decline in the rate of cyanide production which is 61.6% of the control) [Nasralla 2009]; trolox C (incubation of the LPO/H2O2/acetonitrile system with 0.1 mM trolox C is associated with the highest rate of inhibition amounting to 47.8% of the control) [Nasralla 2009]; propofol (i.e. 2,6-diisopropylphenol, competitive inhibitor) [Sisecioglu 2009]; 4-aminobenzenesulfanilamide (competitive inhibition) [Atasever 2013]; amitrole [Sharma 2013]; benzohydroxyamic acid [Sharma 2013]; genistein [Sharma 2013]; melamine [Sharma 2013]; Melatonin [Sharma 2013]; menadione sodium bisulfate [Sharma 2013]; propofol [Sharma 2013]; resorcinol [Sharma 2013]; salicylhydroxyamic acid [Sharma 2013]
Ki in Bos taurus: 0.00372 mM for propofol (at 25°C, pH 6.0) [Sisecioglu 2009]; 0.0357 mM for 4-aminobenzenesulfanilamide (at pH 6.0 and 22°C) [Atasever 2013]
IC50 in Bos taurus: 0.00274 mM for Methimazole [Bhuyan 2008]; 0.00576 mM for 5-methyl-2-thiouracil [Bhuyan 2008]; 0.00885 mM for 5-n-propyl-2-thiouracil [Bhuyan 2008]; 0.00951 mM for captopril [Bhuyan 2008]; 0.01597 mM for propofol (at 25°C, pH 6.0) [Sisecioglu 2009]; 0.848 mM for 4-aminobenzenesulfanilamide (at pH 6.0 and 22°C) [Atasever 2013]
KM in Bos taurus: 0.092 mM for ethynylestradiol [Lovstad 2006]; 0.107 mM for estradiol [Lovstad 2006]; 0.167 mM for estrone [Lovstad 2006]; 0.207 mM for estriol [Lovstad 2006]; 0.000358 mM for 2,2'-azino-bis(3-ethylbenzthiazoline)-sulfonic acid (at 25°C, pH 6.0) [Sisecioglu 2009]
Specific activity in Bos taurus: 20.7 µmol/min/mg [Uguz 2005]; the maximal rate of cyanide generation observed at pH 5.0 and 37°C is 139.7 pmol/ml/min on average [Nasralla 2009]; 2.3 µmol/min/mg (crude enzyme, using 2,2'-azino-bis(3-ethylbenzthiazoline)-sulfonic acid as substrate, at 25°C, pH 6.0) [Sisecioglu 2009]; 34 µmol/min/mg (after 14.7fold purification, using 2,2'-azino-bis(3-ethylbenzthiazoline)-sulfonic acid as substrate, at 25°C, pH 6.0) [Sisecioglu 2009]; 0.1 µmol/min/mg (crude enzyme, at pH 6.0 and 22°C) [Atasever 2013]; 40.9 µmol/min/mg (after 409fold purification, at pH 6.0 and 22°C) [Atasever 2013]
Source tissue in Bos taurus: milk [Jantschko 2005, Uguz 2005, Lovstad 2006, Fielding 2008, Tanaka 2008, Singh 2009b, Haberska 2008, Nasralla 2009, Sisecioglu 2009, Atasever 2013, Sharma 2013]; rennet (rennet whey) [Mecitoglu 2007]; milk (whey) [Nandini 2010]; respiratory system [Sharma 2013]; saliva [Sharma 2013]; tear [Sharma 2013]
Post-translational modification in Bos taurus: glycoprotein [Dumentet 1983, Paul 1963, Jantschko 2005]
Subunits in Bos taurus: monomer (1 * 85000, SDS-PAGE) [Dumentet 1983]; monomer (x-ray crystallography) [Sharma 2013]
Molecular weight in Bos taurus: 85000 Da (non-heme lactoperoxidase, SDS-PAGE) [Dumentet 1983]; 78000 Da (native enzyme, SDS-PAGE) [Tanaka 2008]; 90000 Da (recombinant enzyme, SDS-PAGE) [Tanaka 2008]; 85000 Da (SDS-PAGE) [Nandini 2010]
pH optimum in Bos taurus: 6 (alginate film-immobilized enzyme) [Mecitoglu 2007]; 5 (the highest rate of cyanide formation is recorded at pH 5.0) [Nasralla 2009]
Temperature optimum in Bos taurus: 37 °C (the highest rate of cyanide formation is recorded at a temperature of 37°C) [Nasralla 2009]
Temperature range in Bos taurus: 16-30 °C (in the 16-30°C range, the temperature change has almost no effect on LPS activity of alginate films) [Mecitoglu 2007]; 15-60 °C (LPO enzyme activity is retained between 15°C and 60°C) [Nasralla 2009]
pH stability in Bos taurus: 5-8 (the specific activity of the enzyme is 600times higher at pH 5.0 than at pH 8.0) [Fielding 2008]
Stability in Bos taurus: the LPO activity is about 1.5 times higher on gold surfaces carrying a small amount of preadsorbed human mucin (MUC5B) in comparison to LPO directly adsorbed on bare gold [Haberska 2008]
Storage in Bos taurus: -18°C, and lyophilized by using dextran as supporting material, 2 months, 30% loss of activity [Mecitoglu 2007]; -18°C, and lyophilized by using dextran as supporting material, 5 months, 40% loss of activity [Mecitoglu 2007]
Crystal structure in Bos taurus: lactoperoxidase containing thiocyanate and hypothiocyanate ions, hanging drop vapour diffusion method, using 0.2 M ammonium nitrate and 20% (w/v) PEG-3350 [Singh 2009a]; lactoperoxidase complexes with acetylsalicylic acid, salicylhydroxamic acid, and benzylhydroxamic acid, hanging drop vapour diffusion method, using 0.2 M ammonium iodide and 20% (w/v) PEG-3350 [Singh 2009b]
Cloning in Bos taurus: expressed in recombinant vaccinia virus and RK-13 cells [Tanaka 2008]
Purification in Bos taurus: Toyopearl-SP column chromatography [Mecitoglu 2007]; reverse micellar extraction with sodium di(2-ethylhexyl)sulfosuccinate 0.1-0.3 M dissolved in iso-octane [Nandini 2010]; Amberlite CG-50 resin column chromatography, CM-Sephadex C-50 column chromatography, and Sephadex G-100 gel filtration [Sisecioglu 2009]; Sepharose 4B-L-tyrosine affinity column chromatography [Atasever 2013]
Application in Bos taurus: medicine (the enzyme shows high antibacterial activity in 100 mM thiocyanate, 100 mM H2O2 medium for some pathogenic bacteria, such as Aeromonas hydrophila ATCC 79666, Micrococcus luteus LA 2971, Mycobacterium smegmatis RUT, Bacillus subtilis IMG22, Pseudomonas pyocyanea, Bacillus subtilis var. niger ATCC 10, Pseudomonas aeruginosa ATCC 27853, Enterococcus faecalis ATCC 15753, Bacillus brevis FMC3, Klebsiella pneumoniae FMC5, Corynebacterium xerosis UC9165, Bacillus cereus EÜ, Bacillus megaterium NRS, Yersinia enterocolitica, Listeria monocytogenes scoot A, Bacillus megaterium EÜ, Bacillus megaterium DSM32, Klebsiella oxytoca, Staphylococcus aerogenes, Streptococcus faecalis, Mycobacterium smegmatis CCM 2067. The lactoperoxidase(100 mM)/thiocyanate(100 mM)/H2O2 system is purposed as an effective agent against many of the diseases causing organisms in human and animals) [Uguz 2005]; food industry (preservation of raw milk, yoghurt, and cheese) [Nandini 2010]
Names used in Bos taurus: lactoperoxidase [Uguz 2005, Lovstad 2006, Mecitoglu 2007, Fielding 2008, Singh 2009a, Tanaka 2008, Bhuyan 2008, Singh 2009b, Haberska 2008, Nasralla 2009, Nandini 2010, Sisecioglu 2009, Atasever 2013]; LPO [Uguz 2005, Fielding 2008, Singh 2009a, Tanaka 2008, Bhuyan 2008, Singh 2009b, Haberska 2008, Nasralla 2009, Nandini 2010, Sisecioglu 2009, Atasever 2013, Sharma 2013]; LPS [Mecitoglu 2007]; heme peroxidase [Bhuyan 2008]

Protein in Gossypium hirsutum: pod1 (Q8RVP6), pod2 (Q8RVW0) (cultivar Coker 312; cultivar R405-2000; pod1 (Q8RVP6): cultivar Coker 312; pod2 (Q8RVW0): cultivar R405-2000) [Kouakou 2008]
Substrates and products in Gossypium hirsutum: 4-methylcatechol + H2O2 -> ? (28% activity compared to guaiacol) [Kouakou 2008]; 4-methylcatechol + H2O2 -> ? (47% activity compared to guaiacol) [Kouakou 2008]; benzoic acid + H2O2 -> ? (10% activity compared to guaiacol) [Kouakou 2008]; benzoic acid + H2O2 -> ? (19% activity compared to guaiacol) [Kouakou 2008]; catechin + H2O2 -> ? (10% activity compared to guaiacol) [Kouakou 2008]; catechin + H2O2 -> ? (19% activity compared to guaiacol) [Kouakou 2008]; catechol + H2O2 -> ? (30% activity compared to guaiacol) [Kouakou 2008]; catechol + H2O2 -> ? (36% activity compared to guaiacol) [Kouakou 2008]; chlorogenic acid + H2O2 -> ? (80% activity compared to guaiacol) [Kouakou 2008]; chlorogenic acid + H2O2 -> ? (95% activity compared to guaiacol) [Kouakou 2008]; guaiacol + H2O2 -> tetraguaiacol + H2O (100% activity with guaiacol at 25 mM) [Kouakou 2008]; guaiacol + H2O2 -> tetraguaiacol + H2O (shows high efficiency of interaction with guaiacol at 25 mM) [Kouakou 2008]; guaiacol + H2O2 -> tetraguaiacol + H2O (100% activity, high efficiency of interaction with guaiacol at 25 mM) [Kouakou 2008]; p-coumaric acid + H2O2 -> ? (13% activity compared to guaiacol) [Kouakou 2008]; p-coumaric acid + H2O2 -> ? (15% activity compared to guaiacol) [Kouakou 2008]; pyrogallol + H2O2 -> ? (84% activity compared to guaiacol) [Kouakou 2008]; pyrogallol + H2O2 -> ? (90% activity compared to guaiacol) [Kouakou 2008]; pyrogallol + H2O2 -> purpurogallin + H2O (84% activity compared to guaiacol) [Kouakou 2008]; pyrogallol + H2O2 -> purpurogallin + H2O (90% activity compared to guaiacol) [Kouakou 2008]; tetramethylbenzidine + H2O2 -> ? (206% activity compared to guaiacol) [Kouakou 2008]; tetramethylbenzidine + H2O2 -> ? (215% activity compared to guaiacol) [Kouakou 2008]
Cofactors in Gossypium hirsutum: heme [Kouakou 2008]
Metals and ions in Gossypium hirsutum: Al3+ (108% increased activity at 1 mM) [Kouakou 2008]; Al3+ (77% increased activity at 1 mM) [Kouakou 2008]; Al3+ (177% relative activity at 1 mM) [Kouakou 2008]; Al3+ (208% relative activity at 1 mM) [Kouakou 2008]; Ca2+ (40% increased activity at 1 mM) [Kouakou 2008]; Ca2+ (51% increased activity at 1 mM) [Kouakou 2008]; Ca2+ (140% relative activity at 1 mM) [Kouakou 2008]; Ca2+ (151% relative activity at 1 mM) [Kouakou 2008]; Fe3+ (193% increased activity at 1 mM) [Kouakou 2008]; Fe3+ (205% increased activity at 1 mM) [Kouakou 2008]; Fe3+ (293% relative activity at 1 mM) [Kouakou 2008]; Fe3+ (305% relative activity at 1 mM) [Kouakou 2008]; not stimulated by Mg2+ and Cu2+ [Kouakou 2008]; Ni2+ (23% increased activity at 1 mM) [Kouakou 2008]; Ni2+ (9% increased activity at 1 mM) [Kouakou 2008]; Ni2+ (109% relative activity at 1 mM) [Kouakou 2008]; Ni2+ (123% relative activity at 1 mM) [Kouakou 2008]
Inhibitors (-) in Gossypium hirsutum: ascorbic acid (complete inhibition at 1 mM; complete inhibition at 1 mM; complete inhibition at 1 mM) [Kouakou 2008]; beta-mercaptoethanol (94% inhibition at 1 mM; 94% inhibition at 1 mM; 96% inhibition at 1 mM; 96% inhibition at 1 mM) [Kouakou 2008]; cysteine (73% inhibition at 1 mM; 73% inhibition at 1 mM; 78% inhibition at 1 mM; 78% inhibition at 1 mM) [Kouakou 2008]; dithiothreitol (98% inhibition at 1 mM; 98% inhibition at 1 mM; complete inhibition at 1 mM; complete inhibition at 1 mM) [Kouakou 2008]; EDTA (24% inhibition at 1 mM; 28% inhibition at 1 mM; 28% inhibition at 1 mM; 28% inhibition at 1 mM) [Kouakou 2008]; Hg2+ (41% relative activity at 1 mM; 50% inhibition at 1 mM; 50% relative activity at 1 mM; 59% inhibition at 1 mM) [Kouakou 2008]; K+ (26% inhibition at 1 mM; 27% inhibition at 1 mM; 74% relative activity at 1 mM; 77% relative activity at 1 mM) [Kouakou 2008]; KI (30% inhibition at 1 mM; 30% inhibition at 1 mM; 36% inhibition at 1 mM; 36% inhibition at 1 mM) [Kouakou 2008]; Mn2+ (30% inhibition at 1 mM; 30% inhibition at 1 mM; 70% relative activity at 1 mM; 73% relative activity at 1 mM) [Kouakou 2008]; not inhibited by Cu2+ and Mg2+ [Kouakou 2008]; Na+ (44% inhibition at 1 mM; 49% inhibition at 1 mM; 49% inhibition at 1 mM) [Kouakou 2008]; NaCl (44% inhibition at 1 mM) [Kouakou 2008]; Sodium metabisulfite (complete inhibition at 1 mM; complete inhibition at 1 mM; complete inhibition at 1 mM) [Kouakou 2008]; Tween 80 (30% inhibition at 1 mM; 38% inhibition at 1 mM; 45% inhibition at 1 mM; 45% inhibition at 1 mM) [Kouakou 2008]; Zn2+ (38% relative activity at 1 mM; 46% relative activity at 1 mM; 54% inhibition at 1 mM; 62% inhibition at 1 mM) [Kouakou 2008]
Source tissue in Gossypium hirsutum: callus [Kouakou 2008]; cell suspension culture [Kouakou 2008]
Molecular weight in Gossypium hirsutum: 39100 Da (SDS-PAGE) [Kouakou 2008]; 64000 Da (SDS-PAGE) [Kouakou 2008]
pH optimum in Gossypium hirsutum: 5 [Kouakou 2008]; 6 [Kouakou 2008]
Temperature optimum in Gossypium hirsutum: 25 °C [Kouakou 2008]
pH stability in Gossypium hirsutum: 4-8 (the enzyme retains more than 90% of its initial activity within the pH range 6.0-7.0, weakest activity at pH 8.0, enzymatic activity is lowest after incubation for 60 min at pH 4.0 and 8.0) [Kouakou 2008]; 5-8 (the enzyme retains more than 90% of its initial activity within the pH range 5.0-6.0, weakest activity at pH 8.0, enzymatic activity is lowest after incubation for 60 min at pH 7.0 and 8.0) [Kouakou 2008]
Thermal stability in Gossypium hirsutum: 20-70 °C (relatively stable at 20-30°C, a decrease in POD activity of 75%, 85%, and 90% is found after 10 min at 50°C, 60°C, and 70°C, respectively. The enzyme activity at 50°C, 60°C, and 70-80°C is completely exhausted in 40, 25, and 10 min, respectively.) [Kouakou 2008]; 20-80 °C (relatively stable between 20-30°C, activity decreases by 20% at 40°C, the time required for 50% inactivation of activity at 50°C, 60°C, and 70°C is about 5 min, a decrease in POD activity of 75%, 85%, and 90% occurs after 10 min at 50°C, 60°C, and 70°C, respectively, the enzyme activity at 50°C, 60°C, and 70-80°C is completely exhausted in 40, 25, and 10 min) [Kouakou 2008]; 20-80 °C (relatively stable between 20-30°C, activity decreases by 25% at 40°C, the time required for 50% inactivation of activity at 50°C, 60°C, and 70°C is about 5 min, a decrease in POD activity of 75%, 85%, and 90% occurs after 10 min at 50°C, 60°C, and 70°C, respectively, the enzyme activity at 50°C, 60°C, and 70-80°C is completely exhausted in 40, 25, and 10 min) [Kouakou 2008]
Purification in Gossypium hirsutum: ammonium sulfate precipitation and Sephadex G-200 gel filtration [Kouakou 2008]
Names used in Gossypium hirsutum: cPOD-I [Kouakou 2008]; cPOD-I (isozyme) [Kouakou 2008]; POD [Kouakou 2008]; rPOD-II [Kouakou 2008]; rPOD-II (isozyme) [Kouakou 2008]

Protein in Triticum aestivum: wheat germ [Garcia 2002]; L. Nungryuan 2 [Lai 2006]; cutivar Ljuba [Minibayeva 2009]
Substrates and products in Triticum aestivum: 5-O-(trans-feruloyl)-L-arabinose + H2O2 -> ? [Garcia 2002]; ferulic acid + H2O2 -> ? [Garcia 2002, Minibayeva 2009]; catechol + H2O2 -> ? [Lai 2006]; guaiacol + H2O2 -> tetraguaiacol + H2O [Lai 2006, Minibayeva 2009]; o-phenylenediamine + H2O2 -> ? [Lai 2006]; pyrogallol + H2O2 -> purpurogallin + H2O [Lai 2006]; coniferyl alcohol + H2O2 -> ? [Minibayeva 2009]; indole-3-acetic acid + H2O2 -> ? [Minibayeva 2009]; o-dianisidine + H2O2 -> ? [Minibayeva 2009]; p-coumaric acid + H2O2 -> ? [Minibayeva 2009]; reduced 2,2'-azino-bis-(3-ethylbenzthiazole-6-sulfonic acid) + H2O2 -> oxidized 2,2'-azino-bis-(3-ethylbenzthiazole-6-sulfonic acid) + H2O [Minibayeva 2009]
Cofactors in Triticum aestivum: heme [Minibayeva 2009]
Metals and ions in Triticum aestivum: Ca2+ (at 10 mM 25-fold increase in activity) [Garcia 2002]; CaCl2 (5 mM, activation to 164% of control) [Lai 2006]; CuCl2 (5 mM, activation to 166% of control) [Lai 2006]; HgCl2 (0.25 mM, activation to 137% of control) [Lai 2006]; KCl (5 mM, activation to 146% of control) [Lai 2006]; MgCl2 (5 mM, activation to 150% of control) [Lai 2006]; NaCl (5 mM, activation to 144% of control) [Lai 2006]; ZnCl2 (5 mM, activation to 110% of control) [Lai 2006]; Ca2+ (isozyme ECPOX 1 shows 111% relative activity and isozyme ECPOX 3 shows 107% relative activity at 0.5 mM) [Minibayeva 2009]; Mn2+ (isozyme ECPOX 1 shows 666% relative activity, isozyme ECPOX 2 shows 105% relative activity, and isozyme ECPOX 3 shows 158% relative activity at 1 mM) [Minibayeva 2009]
Activators (+) in Triticum aestivum: CaCl2 (at 10 mM 25fold increase in activity) [Garcia 2002]
Inhibitors (-) in Triticum aestivum: AgNO3 (0.25 mM, 31% loss of activity) [Lai 2006]; EDTA (5 mM, 59% inhibition) [Lai 2006]; MgSO4 (5 mM, 23% inhibition) [Lai 2006]; N-bromosuccinimide (5 mM, 16% inhibition) [Lai 2006]; KCN (isozyme ECPOX 1 shows 1% residual activity, isozyme ECPOX 2 shows complete inhibition, and isozyme ECPOX 3 shows 3% residual activity at 0.1 mM) [Minibayeva 2009]; Mn2+ (isozyme ECPOX 2 shows 69% residual activity at 0.5 mM) [Minibayeva 2009]; NaN3 (isozyme ECPOX 1 shows 4% residual activity, isozyme ECPOX 2 shows complete inhibition, and isozyme ECPOX 3 shows 11% residual activity at 1 mM) [Minibayeva 2009]
KM in Triticum aestivum: 0.25 mM for 5-O-(trans-feruloyl)-L-arabinose (without CaCl2) [Garcia 2002]; 0.5 mM for 5-O-(trans-feruloyl)-L-arabinose (with 20 mM CaCl2) [Garcia 2002]; 0.58 mM for ferulic acid (without CaCl2) [Garcia 2002]; 0.73 mM for H2O2 (without CaCl2) [Garcia 2002]; 1.2 mM for H2O2 (with 20 mM CaCl2) [Garcia 2002]; 1.5 mM for ferulic acid (with 20 mM CaCl2) [Garcia 2002]; 0.12 mM for H2O2 (30°C, pH 5.0, reaction with o-phenylenediamine) [Lai 2006]; 0.31 mM for H2O2 (30°C, pH 5.0, reaction with o-phenylenediamine) [Lai 2006]; 0.93 mM for H2O2 (30°C, pH 5.0, reaction with o-phenylenediamine) [Lai 2006]; 2.36 mM for H2O2 (30°C, pH 5.0, reaction with o-phenylenediamine) [Lai 2006]; 2.5 mM for pyrogallol (30°C, pH 5.0) [Lai 2006]; 2.9 mM for o-phenylenediamine (30°C, pH 5.0) [Lai 2006]; 3.8 mM for guaiacol (30°C, pH 5.0) [Lai 2006]; 18.2 mM for catechol (30°C, pH 5.0) [Lai 2006]
Localisation in Triticum aestivum: apoplast [Minibayeva 2009]; soluble [Minibayeva 2009]
Source tissue in Triticum aestivum: leaf [Lai 2006]; root [Minibayeva 2009]
Post-translational modification in Triticum aestivum: glycoprotein [Minibayeva 2009]
Molecular weight in Triticum aestivum: 37000 Da (Con A-unbound isozyme ECPOX 1, electrospray ionization-quadrupole time-offlight-tandem mass spectrometry) [Minibayeva 2009]; 40000 Da (Con A-unbound ECPOX from intact roots and Con A-bound isozyme ECPOX 3 from wounded roots electrospray ionization-quadrupole time-offlight-tandem mass spectrometry) [Minibayeva 2009]; 136000 Da (Con A-bound isozyme ECPOX 2, electrospray ionization-quadrupole time-offlight-tandem mass spectrometry) [Minibayeva 2009]
pH optimum in Triticum aestivum: 4-7 (with 20 mM CaCl2) [Garcia 2002]; 5.5-6.5 (in absence of calcium) [Garcia 2002]; 4.5 (reaction with catechol + H2O2) [Lai 2006]; 5 (reaction with guaiacol + H2O2) [Lai 2006]; 5 (reaction with o-phenylenediamine + H2O2) [Lai 2006]; 6.5 (reaction with pyrogallol + H2O2) [Lai 2006]
Purification in Triticum aestivum: ammonium sulfate precipitation and Con A Sepharose column chromatography [Minibayeva 2009]
Names used in Triticum aestivum: ECPOX [Minibayeva 2009]; ECPOX 1 (isozyme) [Minibayeva 2009]; ECPOX 2 (isozyme) [Minibayeva 2009]; ECPOX 3 (isozyme) [Minibayeva 2009]; extracellular peroxidase [Minibayeva 2009]

Protein in Lepidium sativum: studied in [Abdel-Aty 2021]
Substrates and products in Lepidium sativum: benzoic acid + H2O2 -> ? + H2O (27% compared to the activity with guaiacol, anionic peroxidase GCP2) [Abdel-Aty 2021]; benzoic acid + H2O2 -> ? + H2O (activity is 2.13fold higher than activity with guaiacol, cationic peroxidase GCP1) [Abdel-Aty 2021]; catechin + H2O2 -> ? + H2O (1.7% compared to the activity with guaiacol, cationic peroxidase GCP1) [Abdel-Aty 2021]; catechin + H2O2 -> ? + H2O (3.5% compared to the activity with guaiacol, anionic peroxidase GCP2) [Abdel-Aty 2021]; catechol + H2O2 -> ? + H2O (4.5% compared to the activity with guaiacol, cationic peroxidase GCP1) [Abdel-Aty 2021]; catechol + H2O2 -> ? + H2O (5.1% compared to the activity with guaiacol, anionic peroxidase GCP2) [Abdel-Aty 2021]; cinnamic acid + H2O2 -> ? + H2O (15% compared to the activity with guaiacol, cationic peroxidase GCP1) [Abdel-Aty 2021]; cinnamic acid + H2O2 -> ? + H2O (activity is 1.18fold higher than activity with guaiacol, anionic peroxidase GCP2) [Abdel-Aty 2021]; coniferyl alcohol + H2O2 -> ? + H2O (18% compared to the activity with guaiacol, cationic peroxidase GCP1) [Abdel-Aty 2021]; coniferyl alcohol + H2O2 -> ? + H2O (activity is 1.27fold higher than activity with guaiacol, anionic peroxidase GCP2) [Abdel-Aty 2021]; ferulic acid + H2O2 -> ? + H2O (17% compared to the activity with guaiacol, cationic peroxidase GCP1) [Abdel-Aty 2021]; ferulic acid + H2O2 -> ? + H2O (83.3% compared to the activity with guaiacol, anionic peroxidase GCP2) [Abdel-Aty 2021]; guaiacol + H2O2 -> tetraguaiacol + H2O [Abdel-Aty 2021]; m-phenylenediamine + H2O2 -> ? + H2O (12% compared to the activity with guaiacol, cationic peroxidase GCP1) [Abdel-Aty 2021]; m-phenylenediamine + H2O2 -> ? + H2O (13.5% compared to the activity with guaiacol, anionic peroxidase GCP2) [Abdel-Aty 2021]; o-dianisidine + H2O2 -> ? + H2O (25% compared to the activity with guaiacol, anionic peroxidase GCP2) [Abdel-Aty 2021]; o-dianisidine + H2O2 -> ? + H2O (45% compared to the activity with guaiacol, cationic peroxidase GCP1) [Abdel-Aty 2021]; o-phenylenediamine + H2O2 -> ? + H2O (activity is 2.37fold higher than activity with guaiacol, anionic peroxidase GCP2) [Abdel-Aty 2021]; o-phenylenediamine + H2O2 -> ? + H2O (activity is 3.14fold higher than activity with guaiacol, cationic peroxidase GCP1) [Abdel-Aty 2021]; p-aminoantipyrine + H2O2 -> ? + H2O (26.5% compared to the activity with guaiacol, cationic peroxidase GCP1) [Abdel-Aty 2021]; p-aminoantipyrine + H2O2 -> ? + H2O (31% compared to the activity with guaiacol, anionic peroxidase GCP2) [Abdel-Aty 2021]
Substrates and products in Lepidium sativum: p-hydroxybenzoic acid + H2O2 -> ? + H2O (5.0% compared to the activity with guaiacol, anionic peroxidase GCP2) [Abdel-Aty 2021]; p-hydroxybenzoic acid + H2O2 -> ? + H2O (activity is 1.41fold higher than activity with guaiacol, cationic peroxidase GCP1) [Abdel-Aty 2021]; pyrogallol + H2O2 -> ? + H2O (7.4% compared to the activity with guaiacol, anionic peroxidase GCP2) [Abdel-Aty 2021]; pyrogallol + H2O2 -> ? + H2O (88% compared to the activity with guaiacol, cationic peroxidase GCP1) [Abdel-Aty 2021]; sinapyl alcohol + H2O2 -> ? + H2O (30% compared to the activity with guaiacol, cationic peroxidase GCP1) [Abdel-Aty 2021]; sinapyl alcohol + H2O2 -> ? + H2O (activity is 1.32fold higher than activity with guaiacol, anionic peroxidase GCP2) [Abdel-Aty 2021]; tannic acid + H2O2 -> ? + H2O (3.8% compared to the activity with guaiacol, cationic peroxidase GCP1) [Abdel-Aty 2021]; tannic acid + H2O2 -> ? + H2O (78% compared to the activity with guaiacol, anionic peroxidase GCP2) [Abdel-Aty 2021]
Metals and ions in Lepidium sativum: Ba2+ (5 mM, 1.13fold activation of cationic peroxidase GCP1, 1.3fold activation of anionic peroxidase GCP2) [Abdel-Aty 2021]; Ca2+ (5 mM, 1.19fold activation of cationic peroxidase GCP1, 1.4fold activation of anionic peroxidase GCP2) [Abdel-Aty 2021]; Mg2+ (5 mM, 1.42fold activation of anionic peroxidase GCP2) [Abdel-Aty 2021]; Mn2+ (5 mM, 1.27fold activation of anionic peroxidase GCP2) [Abdel-Aty 2021]
Inhibitors (-) in Lepidium sativum: Co2+ (5 mM, 79% inhibition of cationic peroxidase GCP1. 5 mM, 20% inhibition of anionic peroxidase GCP2) [Abdel-Aty 2021]; Cu2+ (5 mM, 85% inhibition of cationic peroxidase GCP1. 5 mM, 26% inhibition of anionic peroxidase GCP2) [Abdel-Aty 2021]; Hg2+ (5 mM, 93% inhibition of cationic peroxidase GCP1. 5 mM, 33% inhibition of anionic peroxidase GCP2) [Abdel-Aty 2021]; Mn2+ (5 mM, 41% inhibition of cationic peroxidase GCP1) [Abdel-Aty 2021]
KM in Lepidium sativum: 1.1 mM for H2O2 (pH 6.0-7.5, 30°C, cationic peroxidase GCP1) [Abdel-Aty 2021]; 1.2 mM for guaiacol (pH 6.0-7.5, 30°C, cationic peroxidase GCP1) [Abdel-Aty 2021]; 1.6 mM for H2O2 (pH 7.0, 40°C, anionic peroxidase GCP2) [Abdel-Aty 2021]; 3.6 mM for guaiacol (pH 7.0, 40°C, anionic peroxidase GCP2) [Abdel-Aty 2021]
Function in Lepidium sativum: physiological function (important antioxidant enzyme, which is elevated when plants are subjected to pollution. GCP2 may play an important role in lignification process and removal of phenol and p-chlorophenol from polluted soil/wastewater. It resists the harmful effect of heavy metals. Cationic peroxidase GCP1, as a natural scavenger, has high affinity toward H2O2 coupled to oxidation of some plant phenolic compounds suggesting its role in consuming of excess H2O2) [Abdel-Aty 2021]
Source tissue in Lepidium sativum: sprout [Abdel-Aty 2021]
Subunits in Lepidium sativum: monomer (1 * 25000, SDS-PAGE, cationic peroxidase GCP1) [Abdel-Aty 2021]; monomer (1 * 40000, gel filtration, anionic peroxidase GCP2) [Abdel-Aty 2021]
Molecular weight in Lepidium sativum: 25000 Da (gel filtration, cationic peroxidase GCP1) [Abdel-Aty 2021]; 40000 Da (gel filtration, anionic peroxidase GCP2) [Abdel-Aty 2021]
pH optimum in Lepidium sativum: 6-7.5 (cationic peroxidase GCP1) [Abdel-Aty 2021]; 7 (anionic peroxidase GCP2) [Abdel-Aty 2021]
pH range in Lepidium sativum: 4-8 (pH 4.0: about 35% of maximal activity, pH 8.0: about 60% of maximal activity, anionic peroxidase GCP2) [Abdel-Aty 2021]; 4.5-8.5 (pH 4.5: about 40% of maximal activity, pH 8.5: about 45% of maximal activity, cationic peroxidase GCP1) [Abdel-Aty 2021]
Temperature optimum in Lepidium sativum: 30 °C (cationic peroxidase GCP1) [Abdel-Aty 2021]; 40 °C (anionic peroxidase GCP2) [Abdel-Aty 2021]
Temperature range in Lepidium sativum: 20-60 °C (20°C: about 95% of maximal activity, 60°C: about 50% of maximal activity, cationic peroxidase GCP1) [Abdel-Aty 2021]; 20-70 °C (20°C: about 95% of maximal activity, 70°C: about 55% of maximal activity, anionic peroxidase GCP2) [Abdel-Aty 2021]
pH stability in Lepidium sativum: 5.5-8 (2 h, no loss of activity, cationic peroxidase CGP1) [Abdel-Aty 2021]; 6-7.5 (2 h, no loss of activity, anionic peroxidase CGP2) [Abdel-Aty 2021]
Thermal stability in Lepidium sativum: 50 °C (30 min, cationic peroxidase GCP1 and anionic peroxidase GCP2 retain 100% of their activities) [Abdel-Aty 2021]
Names used in Lepidium sativum: GCP1 [Abdel-Aty 2021]; GCP2 [Abdel-Aty 2021]

References:
[Garcia 2002] Garcia, R.; Rakotozafy, L.; Telef, N.; Potus, J.; Nicolas, J. Oxidation of Ferulic Acid or Arabinose-Esterified Ferulic Acid by Wheat Germ Peroxidase (2002), J. Agric. Food Chem., 50, 3290-3298.
[Dumentet 1983] Dumentet, C.; Rousset, B. Identification, purification, and characterization of a non-heme lactoperoxidase in bovine milk (1983), J. Biol. Chem., 258, 14166-14172.
[Paul 1963] Paul, K.G. Peroxidases (1963), The Enzymes, 2nd Ed (Boyer, P. D. , Lardy, H. , Myrbäck, K. , eds. ), 8, 227-274.
[Jantschko 2005] Jantschko, W.; Furtmuller, P.G.; Zederbauer, M.; Neugschwandtner, K.; Jakopitsch, C.; Obinger, C. Reaction of ferrous lactoperoxidase with hydrogen peroxide and dioxygen: an anaerobic stopped-flow study (2005), Arch. Biochem. Biophys., 434, 51-59.
[Uguz 2005] Uguz, M.T.; Ozdemir, H. Purification of bovine milk lactoperoxidase and investigation of antibacterial properties at different thiocyanate mediated (2005), Prikl. Biokhim. Mikrobiol., 41, 397-401.
[Lovstad 2006] Lovstad, R.A. A kinetic study on the lactoperoxidase catalyzed oxidation of estrogens (2006), Biometals, 19, 587-592.
[Lai 2006] Lai, L.S.; Wang, D.J.; Chang, C.T.; Wang, C.H. Catalytic characteristics of peroxidase from wheat grass (2006), J. Agric. Food Chem., 54, 8611-8616.
[Mecitoglu 2007] Mecitoglu, C.; Yemenicioglu, A. Partial purification and preparation of bovine lactoperoxidase and characterization of kinetic properties of its immobilized form incorporated into cross-linked alginate films (2007), Food Chem., 104, 726-733.
[Kouakou 2008] Kouakou, T.H.; Due, E.A.; Kouadio, N.E.; Niamke, S.; Kouadio, Y.J.; Merillon, J.M. Purification and characterization of cell suspensions peroxidase from cotton (Gossypium hirsutum L.) (2008), Appl. Biochem. Biotechnol., 157, 575-592.
[Fielding 2008] Fielding, A.J.; Singh, R.; Boscolo, B.; Loewen, P.C.; Ghibaudi, E.M.; Ivancich, A. Intramolecular electron transfer versus substrate oxidation in lactoperoxidase: investigation of radical intermediates by stopped-flow absorption spectrophotometry and (9-285 GHz) electron paramagnetic resonance spectroscopy (2008), Biochemistry, 47, 9781-9792.
[Singh 2009a] Singh, A.K.; Singh, N.; Sharma, S.; Shin, K.; Takase, M.; Kaur, P.; Srinivasan, A.; Singh, T.P. Inhibition of lactoperoxidase by its own catalytic product: crystal structure of the hypothiocyanate-inhibited bovine lactoperoxidase at 2.3-A resolution (2009), Biophys. J., 96, 646-654.
[Tanaka 2008] Tanaka, T.; Xuan, X.; Kojima, A.; Igarashi, I.; Fujisaki, K.; Shimazaki, K. Expression and characterization of bovine lactoperoxidase by recombinant vaccinia virus (2008), Cytotechnology, 58, 127-133.
[Bhuyan 2008] Bhuyan, B.J.; Mugesh, G. Heme peroxidase-catalyzed iodination of human angiotensins and the effect of iodination on angiotensin converting enzyme activity (2008), Inorg. Chem., 47, 6569-6571.
[Singh 2009b] Singh, A.K.; Singh, N.; Sinha, M.; Bhushan, A.; Kaur, P.; Srinivasan, A.; Sharma, S.; Singh, T.P. Binding modes of aromatic ligands to mammalian heme peroxidases with associated functional implications: crystal structures of lactoperoxidase complexes with acetylsalicylic acid, salicylhydroxamic acid, and benzylhydroxamic acid (2009), J. Biol. Chem., 284, 20311-20318.
[Minibayeva 2009] Minibayeva, F.; Kolesnikov, O.; Chasov, A.; Beckett, R.P.; Luethje, S.; Vylegzhanina, N.; Buck, F.; Boettger, M. Wound-induced apoplastic peroxidase activities: their roles in the production and detoxification of reactive oxygen species (2009), Plant Cell Environ., 32, 497-508.
[Haberska 2008] Haberska, K.; Svensson, O.; Shleev, S.; Lindh, L.; Arnebrant, T.; Ruzgas, T. Activity of lactoperoxidase when adsorbed on protein layers (2008), Talanta, 76, 1159-1164.
[Nasralla 2009] Nasralla, S.N.; Ghoneim, A.I.; Khalifa, A.E.; Gad, M.Z.; Abdel-Naim, A.B. Lactoperoxidase catalyzes in vitro activation of acrylonitrile to cyanide (2009), Toxicol. Lett., 191, 347-352.
[Nandini 2010] Nandini, K.E.; Rastogi, N.K. Single step purification of lactoperoxidase from whey involving reverse micelles-assisted extraction and its comparison with reverse micellar extraction (2010), Biotechnol. Prog., 26, 763-771.
[Sisecioglu 2009] Sisecioglu, M.; Cankaya, M.; Guelcin, I.; Ozdemir, H. The inhibitory effect of propofol on bovine lactoperoxidase (2009), Protein Pept. Lett., 16, 46-49.
[Atasever 2013] Atasever, A.; Ozdemir, H.; Gulcin, I.; Irfan Kufrevioglu, O. One-step purification of lactoperoxidase from bovine milk by affinity chromatography (2013), Food Chem., 136, 864-870.
[Sharma 2013] Sharma, S.; Singh, A.K.; Kaushik, S.; Sinha, M.; Singh, R.P.; Sharma, P.; Sirohi, H.; Kaur, P.; Singh, T.P. Lactoperoxidase: structural insights into the function,ligand binding and inhibition (2013), Int. J. Biochem. Mol. Biol., 4, 108-128.
[Abdel-Aty 2021] Abdel-Aty, A.; Salama, W.; El-Badry, M.; Salah, H.; Barakat, A.; Fahmy, A.; Mohamed, S. Purification and characterization of peroxidases from garden cress sprouts and their roles in lignification and removal of phenol and p-chlorophenol (2021), J. Food Biochem., 45, e13526 .